MNXR143912: reaction in the MetaNetX namespace

Reaction: (E)-4-coumaroyl-CoA + H(+) + quercetin 3-O-beta-D-glucoside = quercetin 3-O-(3'-O-4-coumaroyl)-glucoside + CoA
Mass and charge balanced.
Compounds:
- (E)-4-coumaroyl-CoA (MNXM1363816; chebi:85008), C30H38N7O18P3S, charge -4, SMILES CC(C)(COP(=O)([O-])OP(=O)([O-])OC[C@H]1O[C@@H](N2C=NC3=C2N=CN=C3N)[C@H](O)[C@@H]1OP(=O)([O-])[O-])[C@@H](O)C(=O)NCCC(=O)NCCSC(=O)/C=C/C1=CC=C(O)C=C1
- H(+) (MNXM1; mnx:PROTON), H, charge 1, SMILES [H+]
- quercetin 3-O-beta-D-glucoside (MNXM731494; chebi:144437), C21H19O12, charge -1, SMILES O=C1C(O[C@@H]2O[C@H](CO)[C@@H](O)[C@H](O)[C@H]2O)=C(C2=CC(O)=C(O)C=C2)OC2=C1C(O)=CC([O-])=C2
- quercetin 3-O-(3'-O-4-coumaroyl)-glucoside (MNXM1364841; metacycM:CPD-14989), C30H26O14, charge 0, SMILES O=C(/C=C/C1=CC=C(O)C=C1)O[C@@H]1[C@@H](O)[C@H](OC2=C(C3=CC=C(O)C(O)=C3)OC3=CC(O)=CC(O)=C3C2=O)O[C@H](CO)[C@H]1O
- CoA (MNXM727276; chebi:57287), C21H32N7O16P3S, charge -4, SMILES CC(C)(COP(=O)([O-])OP(=O)([O-])OC[C@H]1O[C@@H](N2C=NC3=C2N=CN=C3N)[C@H](O)[C@@H]1OP(=O)([O-])[O-])[C@@H](O)C(=O)NCCC(=O)NCCS
EC numbers: 2.3.1

The same reaction in each source database:
- MetaCyc RXN-13984: quercetin-3-O-beta-D-glucoside + (E)-4-coumaroyl-CoA + H+ => quercetin 3-O-(3'-O-4-coumaroyl)-glucoside + coenzyme A
- ModelSEED rxn46288: 4-Coumaroyl-CoA + glucosyl 3-quercetin = CoA + quercetin 3-O-(3'-O-p-coumaroyl)-glucoside
